Mau2 (MGI:MGI:1921799)
Organism: Mus musculus
Type: Gene Ontology causal activity model

Other statements:
- Mau2 (located in chromatin) [direct assay: PMID 23920377]